Type: synthetic organic, approved drug

Targets:
1. ASIC1 [Asic1] (channel blocker, non-selective; pIC50 3.5; rat; ASIC1a; PMID 11588175)
2. COX-1 [PTGS1] (inhibitor, inhibition, non-selective; pIC50 7.1; human; PMID 10377455)
3. COX-2 [PTGS2] (inhibitor, inhibition, non-selective; pIC50 8.0; human; PMID 10091674)
4. Proton-coupled Amino acid Transporter 1 [SLC36A1] (inhibitor, inhibition; pIC50 3.5; human; PMID 39861697)

Ligand: flurbiprofen